MNXR200861: reaction in the MetaNetX namespace

Reaction: primary fluorescent dioxobilin-type chlorophyll catabolite (MNXM1128994) + H2O (WATER) = O13(4)-desmethyl pFDCC (MNXM1128996) + H(+) (MNXM1) + methanol (MNXM729799)
Mass and charge balanced.
Compounds:
- primary fluorescent dioxobilin-type chlorophyll catabolite (MNXM1128994; chebi:167885), C34H39N4O7, charge -1, SMILES C=CC1=C(C)C(CC2=N/C(=C3\C4=C(C(=O)[C@@H]3C(=O)OC)C(C)=C(CC3NC(=O)C(C)=C3CC)N4)[C@@H](CCC(=O)[O-])[C@@H]2C)NC1=O
- H2O (WATER; mnx:WATER), H2O, charge 0, SMILES [H]O[H]
- O13(4)-desmethyl pFDCC (MNXM1128996; chebi:167889), C33H36N4O7, charge -2, SMILES C=CC1=C(C)C(CC2=N/C(=C3\C4=C(C(=O)[C@@H]3C(=O)[O-])C(C)=C(CC3NC(=O)C(C)=C3CC)N4)[C@@H](CCC(=O)[O-])[C@@H]2C)NC1=O
- H(+) (MNXM1; mnx:PROTON), H, charge 1, SMILES [H+]
- methanol (MNXM729799; chebi:17790), CH4O, charge 0, SMILES [H]OC([H])([H])[H]

The same reaction in each source database:
- Rhea 67176: primary fluorescent dioxobilin-type chlorophyll catabolite + H2O = O13(4)-desmethyl pFDCC + methanol + H(+)
